Pathway: AMP biosynthesis via salvage pathway
Organism: Yersinia pseudotuberculosis serotype IB (strain PB1/+)

Class: Purine metabolism

Sub-pathway: AMP from ADP
Step 1 of 1: Adenylate kinase, gene adk (YPTS_1039), UniProt B2K6Z6, EC 2.7.4.3
  AMP + ATP = 2 ADP [RHEA:12973]
  Location: Cytoplasm
  Evidence for the pathway: by sequence model

Sub-pathway: AMP from adenine
Step 1 of 1: Adenine phosphoribosyltransferase, gene apt (YPTS_1034), UniProt B2K6Z1, EC 2.4.2.7
  AMP + diphosphate = 5-phospho-alpha-D-ribose 1-diphosphate + adenine [RHEA:16609]
  Location: Cytoplasm
  Function: Catalyzes a salvage reaction resulting in the formation of AMP, that is energically less costly than de novo synthesis.
  Evidence for the pathway: by sequence model
